# Amniotic fluid
Organism: Homo sapiens
Source: Exocarta, tissue

Members (5):
- ANXA1, AQP2, CD24, CD9, HSPA4